# KIT
Organism: Homo sapiens
Protein name: Mast/stem cell growth factor receptor Kit

Ligands in cell-cell communication lists:
KITLG (Kit ligand): listed by Baccin 2019 (via LIANA), CellCall (via LIANA), CellChatDB (via LIANA), CellChatDB v2, CellPhoneDB (via LIANA), CellPhoneDB v5, CellTalkDB, Cellinker (via LIANA), ConnectomeDB2025, EMBRACE (via LIANA), Guide to Pharmacology (via LIANA), ICELLNET (via LIANA), ICELLNET v2, Kirouac 2010 (via LIANA), LIANA consensus, LRdb, NicheNet v1, NicheNet v2, OmniPath ligrecextra, Qiao 2014, Ramilowski 2015, connectomeDB2020, iTALK; KIT signalling; secreted signaling; KEGG: hsa04080; ligand-receptor; Cytokine: RTK; secreted ligand; literature supported; stimulation; PMID 17662946, 1698556, 1375232, 7680037, 12036870, 25717186, 26358753, 1379243, 7536489, 36943885, 17259966
CLEC11A (C-type lectin domain family 11 member A): listed by EMBRACE (via LIANA), NicheNet v1, NicheNet v2, OmniPath ligrecextra, Pavlicev 2017, Ramilowski 2015, iTALK; putative
CD9 (CD9 antigen): listed by Cellinker (via LIANA), NicheNet v2
24-Epibrassinolide: listed by MetaLinksDB; metabolite binding; score 339
ADP: listed by MetaLinksDB; metabolite binding; score 979; metabolite inhibition
Adenosine triphosphate: listed by MetaLinksDB; metabolite inhibition; score 924
CD63 (CD63 antigen): listed by Cellinker (via LIANA)
CD81 (CD81 antigen): listed by Cellinker (via LIANA)
D-Mannose: listed by MetaLinksDB; metabolite binding; score 795
DKK1 (Dickkopf-related protein 1): listed by NicheNet v1; predicted
EPO (Erythropoietin): listed by NicheNet v1; predicted
Fumaric acid: listed by MetaLinksDB; metabolite binding; score 503
GDF9 (Growth/differentiation factor 9): listed by NicheNet v1; predicted
Guanosine diphosphate: listed by MetaLinksDB; metabolite activation; score 900
Guanosine triphosphate: listed by MetaLinksDB; metabolite activation; score 912
HSP90B1 (Endoplasmin): listed by NicheNet v1; predicted
KIT ligand (KITLG / stem cell factor): listed by Kirouac 2010
L-2,4-diaminobutyric acid: listed by MetaLinksDB; metabolite binding; score 428
PROC (Vitamin K-dependent protein C): listed by NicheNet v1; predicted
Sulfate: listed by MetaLinksDB; metabolite binding; score 822
Sunitinib: listed by MetaLinksDB; metabolite binding; score 998; metabolite inhibition
all-trans-Retinoic acid: listed by MetaLinksDB; metabolite inhibition; score 746
beta-Sitostenone: listed by MetaLinksDB; metabolite binding; score 472